Causal activity model. Organism: Homo sapiens, Human alphaherpesvirus 1 strain 17, Human alphaherpesvirus 1 strain KOS.

1. receptor ligand inhibitor activity, enabled by TMEFF1 [direct assay: PMID 39048823, PMID 39048830]
   input: gD [PMID 39048823, PMID 39048830]
   occurs in: plasma membrane (part of neuron) [PMID 39048830]
   part of: host-mediated suppression of symbiont invasion [PMID 39048823, PMID 39048830]
   directly negatively regulates (-) step 2 (gD receptor ligand activity) [direct assay: PMID 39048823, PMID 39048830]
   directly positively regulates (+) step 2 (gD receptor ligand activity) [direct assay: PMID 39048823, PMID 39048830]
2. receptor ligand activity, enabled by gD [direct assay: PMID 39048823, PMID 39048830]
   input: NECTIN1 [PMID 22146396]
   occurs in: virion membrane [GO_REF:0000024]
   part of: symbiont entry into host cell [PMID 22146396]
   directly positively regulates (+) step 3 (NECTIN1 virus receptor activity) [direct assay: PMID 25231300]
3. virus receptor activity, enabled by NECTIN1 [direct assay: PMID 22146396]
   occurs in: plasma membrane [PMID 34587223]
   part of: symbiont entry into host cell [PMID 22146396]

Gene products: NECTIN1, TMEFF1, gD

Model: TMEFF1 restricts herpes simplex virus 1 (HHV-1) infection in the brain by blocking the association between NECTIN1 and the viral envelope glycoprotein D (Human).